Phenylcarbinol (cpd00435) in ModelSEED biochemistry

formula C7H8O, charge 0, mass 108.0; SMILES OCc1ccccc1; InChIKey WVDDGKGOMKODPV-UHFFFAOYSA-N

Synonyms: (hydroxymethyl)benzene; Benzenemethanol; Benzyl alcohol; Benzylalkohol; Hydroxymethylbenzene; Phenylmethanol; alcoholum benzylicum; alcool benzylique

KEGG C00556, C03485; MetaCyc BENZYL-ALCOHOL; ChEBI 17987; BiGG bzalc

Formed in:
- NADH + O2 + H+ + Toluol => H2O + NAD + Phenylcarbinol (rxn01852, EC 1.14.13.-, 1.14.15.-)
- H2O + H+ + N-CBZ-glycine => CO2 + Glycine + Phenylcarbinol (rxn01853, EC 3.5.1.58)
- H2O + H+ + N(alpha)-Benzyloxycarbonyl-L-leucine => CO2 + L-Leucine + Phenylcarbinol (rxn01854, EC 3.5.1.64)
- H2O + Cetraxate benzyl ester => H+ + Phenylcarbinol + Cetraxate (rxn02579, EC 3.1.1.70)
- H2O + benzylacetate => Acetate + H+ + Phenylcarbinol (rxn12237)
- Phenylcarbinol [outside] <=> Phenylcarbinol [inside] (rxn12384)
- H2O + Benzyl benzoate => H+ + Benzoate + Phenylcarbinol (rxn21595)
- H2O + benzyl-6-hydroxy-2-cyclohexene-on-oyl => H+ + Phenylcarbinol + 6-hydroxy-2-cyclohexen-one-carboxylate (rxn22712, EC 3.1.1.1, 4.2.1.-)
- NADPH + Heptanal => NADP + 7 H+ + Phenylcarbinol (rxn39025, EC 1.1.1.71)
- NADH + Heptanal => NAD + 7 H+ + Phenylcarbinol (rxn39026, EC 1.1.1.71)
- O2 + 2 H+ + Toluol + 2 Reduced-ferredoxins <=> H2O + Phenylcarbinol + 2 Oxidized-ferredoxins (rxn42662)
- H2O + benzyl alcohol 6-O-beta-D-xylopyranosyl-beta-D-glucopyranoside <=> Phenylcarbinol + beta-Primeverose (rxn43897)
- H2O + benzyl 6-O-beta-D-apiofuranosyl-beta-D-glucopyranoside <=> Phenylcarbinol + beta-D-apiofuranosyl-(1->6)-D-glucose (rxn45181)
- H2O + H+ + N-carbobenzyloxy-L-glutamine => CO2 + L-Glutamine + Phenylcarbinol (rxn47676)
- O2 + 2 H+ + Toluol + 2 reduced [2Fe-2S]-[ferredoxin] <=> H2O + Phenylcarbinol + 2 oxidized [2Fe-2S]-[ferredoxin] (rxn53178)
Consumed in:
- NAD + Phenylcarbinol <=> NADH + H+ + Benzaldehyde (rxn01293, EC 1.1.1.90)
- H2O + Phenylcarbinol + Oxidizedferredoxin <=> O2 + 2 H+ + Toluol + Reducedferredoxin (rxn11959, EC 1.14.13.-, 1.14.15.-)
- Benzoyl-CoA + Phenylcarbinol <=> CoA + Benzyl benzoate (rxn16369, EC 2.3.1.196)
- Phenylcarbinol => Saligenin (rxn22715)
- Acetyl-CoA + Phenylcarbinol <=> CoA + benzylacetate (rxn24202, EC 2.3.1.224, 2.3.1.84)
- NADP + Phenylcarbinol <=> NADPH + H+ + Benzaldehyde (rxn39299)
- O2 + Phenylcarbinol => H2O2 + Benzaldehyde (rxn39302)